Reaction: H2 + Ferredoxin (oxidized form 4:2) = Ferredoxin (reduced form 4:2)
Not balanced or not checked.
Compounds:
- H2 (MNXM1108018; chebi:18276), H2, charge 0, SMILES [H][H]
- Ferredoxin (oxidized form 4:2) (MNXM145541; biggM:fdxo_42)
- Ferredoxin (reduced form 4:2) (MNXM145542; biggM:fdxr_42)

The same reaction in each source database:
- BiGG: Hydrogen + Ferredoxin (oxidized form 4:2) = 2 H+ + Ferredoxin (reduced form 4:2)

Names: Official Name Ferredoxin hydrogenase

Source identifiers: BiGG HYDFDi
MetaNetX MNXR100761
